(Gal)2(GlcA)2(GlcNAc)2(Xyl)1(Ser)1 (cpd21615) in ModelSEED biochemistry

KEGG G00164

Formed in:
- UDP-N-acetylglucosamine + (Gal)2(GlcA)2(GlcNAc)1(Xyl)1(Ser)1 <=> UDP + (Gal)2(GlcA)2(GlcNAc)2(Xyl)1(Ser)1 (rxn39545)
Consumed in:
- UDPglucuronate + (Gal)2(GlcA)2(GlcNAc)2(Xyl)1(Ser)1 <=> UDP + (Gal)2(GlcA)3(GlcNAc)2(Xyl)1(Ser)1 (rxn40030)